# UPF3B
Organism: Homo sapiens
Identifier: Q9BZI7
Protein name: Regulator of nonsense transcripts 3B

Regulation collected from pathway and interaction resources:
- Signalling regulators without a cited paper, each activates UPF3B: AAAS, NUP153, NUP155, NUP188, NUP205, NUP210, NUP214, NUP35, NUP42, NUP43, NUP50, NUP85, NUP88, NUP93, NUP98, POM121, RAE1, RANBP2, SEH1L, TPR [Wang]
- SATB2 (DNA-binding protein SATB2) induces transcription of UPF3B [ExTRI, Pavlidis2021, SIGNOR, TRRUST, DoRothEA confidence D; PMID 23925499]
- Binding partners, no direction known: EIF4A3 [HINT, IntAct, SPIKE; PMID 15361857, 16209946, 16601204, 19410547, 19478851, 20479275, 22961380, 23084401, 17145710]; EIF6 [HPRD, SPIKE; PMID 16169070]; MAGOH [HINT, IntAct, Wang; PMID 16209946, 16601204, 19410547, 19478851, 20479275, 22961380]; MCRS1 [HPRD, SPIKE; PMID 15231747]; NXF1 [HINT, Wang; PMID 11546873, 11546874]; RBM8A [HINT, HPRD, IntAct, SPIKE, Wang; PMID 11546873, 11546874, 12718880, 16209946, 16452507, 16601204, 20479275, 22961380, 23084401]; RNPS1 [HINT, Wang; PMID 11546874, 16209946, 16601204]; TTC19 [HPRD, SPIKE; PMID 15231747, 16713569]; UPF2 [DIP, HINT, HPRD, IntAct, Lit-BM-17, SPIKE; PMID 18066079, 19503078, 20479275, 22522823, 11163187, 12718880, 15004547, 16452507, 16601204, 26496610, 35640974, 15231747, 12417715, 14527413]

Intercellular roles and location: intracellular